N(6),N(6),N(6)-trimethyl-L-lysyl-[protein] + 2-oxoglutarate + O2 = N(6),N(6)-dimethyl-L-lysyl-[protein] + formaldehyde + succinate + CO2
Rhea reaction RHEA:61952

Left side:
- N(6),N(6),N(6)-trimethyl-L-lysyl-[protein]: GENERIC:13826; reactive part N(6),N(6),N(6)-trimethyl-L-lysine residue (CHEBI:61961)
- 2-oxoglutarate [2-oxoglutarate(2−)]: CHEBI:16810; formula C5H4O5, charge -2; SMILES O=C([O-])CCC(=O)C(=O)[O-]
- O2 [dioxygen]: CHEBI:15379; formula O2, charge 0; SMILES O=O
Right side:
- N(6),N(6)-dimethyl-L-lysyl-[protein]: GENERIC:13827; reactive part N(6),N(6)-dimethyl-L-lysine residue (CHEBI:61976)
- formaldehyde: CHEBI:16842; formula CH2O, charge 0; SMILES C=O
- succinate [succinate(2−)]: CHEBI:30031; formula C4H4O4, charge -2; SMILES O=C([O-])CCC(=O)[O-]
- CO2 [carbon dioxide]: CHEBI:16526; formula CO2, charge 0; SMILES O=C=O
Reaction SMILES (left to right): *N[C@@H](CCCC[N+](C)(C)C)C(*)=O.O=C([O-])CCC(=O)C(=O)[O-].O=O>>*N[C@@H](CCCC[NH+](C)C)C(*)=O.[H]C([H])=O.O=C([O-])CCC(=O)[O-].O=C=O
Status: approved, chemically balanced.
Cross-references: KEGG R12460
General form of 4 reaction(s):
- N(6),N(6),N(6)-trimethyl-L-lysyl(9)-[histone H3] + 2-oxoglutarate + O2 = N(6),N(6)-dimethyl-L-lysyl(9)-[histone H3] + formaldehyde + succinate + CO2 (RHEA:60204)
- N(6),N(6),N(6)-trimethyl-L-lysyl(4)-[histone H3] + 2-oxoglutarate + O2 = N(6),N(6)-dimethyl-L-lysyl(4)-[histone H3] + formaldehyde + succinate + CO2 (RHEA:60212)
- N(6),N(6),N(6)-trimethyl-L-lysyl(27)-[histone H3] + 2-oxoglutarate + O2 = N(6),N(6)-dimethyl-L-lysyl(27)-[histone H3] + formaldehyde + succinate + CO2 (RHEA:60228)
- N(6),N(6),N(6)-trimethyl-L-lysyl(36)-[histone H3] + 2-oxoglutarate + O2 = N(6),N(6)-dimethyl-L-lysyl(36)-[histone H3] + formaldehyde + succinate + CO2 (RHEA:60240)
